A human disease entry

Pathogens
Hepatitis delta virus

Drugs
Bulevirtide acetate

The disease described above: Hepatitis D
KEGG disease H00414
Also called: Hepatitis D virus (HDV) infection; Hepatitis delta virus infection
Category: Viral infectious disease

Hepatitis D is caused by hepatitis D virus (HDV), also called hepatitis delta virus, which is a satellite that can infect human only in the presence of hepatitis B virus (HBV).

Parent group
Viral hepatitis
Fulminant hepatic failure

Classification
Human diseases in ICD-11 classification > 01 Certain infectious or parasitic diseases > Viral hepatitis > 1E50  Acute viral hepatitis
Human diseases in ICD-11 classification > 01 Certain infectious or parasitic diseases > Viral hepatitis > 1E51  Chronic viral hepatitis
Genome-based classification of infectious diseases > Viral infections > Infections caused by -ssRNA viruses
Infectious diseases by law in Japan [br08406.html]

Cross-references
ICD-11: 1E50.3 1E51.2
MeSH: D003699
MedlinePlus: 000216

References
Pascarella S and Negro F. Hepatitis D virus: an update. Liver Int 31:7-21 (2011) doi:10.1111/j.1478-3231.2010.02320.x
Hsieh TH et al. Natural course and treatment of hepatitis D virus infection. J Formos Med Assoc 105:869-81 (2006) doi:10.1016/S0929-6646(09)60172-8
